# ZDHHC16
Organism: Homo sapiens
Identifier: Q969W1
Protein name: Palmitoyltransferase ZDHHC16

Regulation collected from pathway and interaction resources:
1. ABL1 (Tyrosine-protein kinase ABL1) activates ZDHHC16 [HPRD, Lit-BM-17, PhosphoPoint, SPIKE; PMID 12021275, 20841568]

Intercellular roles and location: intracellular, transmembrane